Pirenzepine
Rattus norvegicus, Comparative Toxicogenomics Database, MeSH D010890

Interactions in context:
- Pirenzepine binds to and results in decreased activity of AVPR1A protein (PMID 11553362)
- Pirenzepine binds to and results in decreased activity of CHRM1 protein (PMID 12646291, 8032910)
- Pirenzepine inhibits the reaction [Pilocarpine results in increased expression of EGR1 mRNA] (PMID 7968354)
- Pirenzepine inhibits the reaction [Pilocarpine results in increased expression of EGR2 mRNA] (PMID 7968354)
- Pirenzepine inhibits the reaction [Pilocarpine results in increased expression of FOS mRNA] (PMID 7968354)
- Pirenzepine inhibits the reaction [Pilocarpine results in increased expression of JUNB mRNA] (PMID 7968354)

Effects on cell and tissue processes:
- Pirenzepine inhibits the reaction [Carbachol affects inhibitory postsynaptic potential], in Mesencephalon (PMID 18678620)
- Pirenzepine inhibits the reaction [Acetylcholine results in increased positive regulation of vasoconstriction], in Umbilical Veins (PMID 27421582)
- Pirenzepine inhibits the reaction [Arecoline results in increased regulation of blood pressure], in Hippocampus (PMID 1874274)
